MNXR105737: Y+LAT2 Utilized transport

Reaction: L-leucine [side 1] + Na(+) [side 1] + L-cysteine [side 2] = L-leucine [side 2] + Na(+) [side 2] + L-cysteine [side 1]
Mass and charge balanced. Transport between compartments.
Compounds:
- L-leucine (MNXM1106761; chebi:57427), C6H13NO2, charge 0, SMILES CC(C)C[C@H]([NH3+])C(=O)[O-]
- Na(+) (MNXM27; chebi:29101), Na, charge 1, SMILES [Na+]
- L-cysteine (MNXM738068; chebi:35235), C3H7NO2S, charge 0, SMILES [NH3+][C@@H](CS)C(=O)[O-]

The same reaction in each source database:
- BiGG r1815 (Y+LAT2 Utilized transport): L-Leucine [cytosol] + Sodium [cytosol] + L-Cysteine [extracellular] = L-Cysteine [cytosol] + L-Leucine [extracellular] + Sodium [extracellular]
- VMH r1815: Sodium [extracellular] + L-cysteine [cytosol] + L-leucine [extracellular] => Sodium [cytosol] + L-cysteine [extracellular] + L-leucine [cytosol]
